formaldehyde oxidation IV (thiol-independent)

Organisms with evidence: Pseudomonas putida
Source: MetaCyc

Reactions in order:
1. formaldehyde + NAD+ + H2O => formate + NADH + 2 H+ (EC 1.2.1.46; FORMALDEHYDE-DEHYDROGENASE-RXN)
   enzyme: formaldehyde dehydrogenase [Corynebacterium glutamicum], encoded by ald (Q8NLZ0)
   enzyme: formaldehyde dehydrogenase, gene not recorded (protein formaldehyde dehydrogenase subunit); activated by Pd2+, Ni2+
   enzyme: formaldehyde dehydrogenase [Pseudomonas putida], encoded by fdhA

Genes (2): ald, fdhA

Identifier: FORMASS-PWY
Pathway class: Formaldehyde Oxidation
Linked pathways: formate -> formate oxidation to CO2
Expected taxonomic range: Pseudomonadota
References: PMID 7926692, 12445786, 11073907

Summary:
General Background

The detoxification of the highly toxic formaldehyde is a major biochemical necessity for most life forms. In the case of methylotrophic bacteria, formaldehyde is not just a toxic compound, but also a central intermediate. It has been suggested that the formaldehyde concentration in the cytoplasm of a methylotroph would rise to 100mM in less than 1 minute if formaldehyde consumption would stop [PMID 11073907]. Several different pathways for Formaldehyde Oxidation are known in bacteria, encoded by unrelated or distantly related genes.

About This Pathway

This pathway involves a formaldehyde dehydrogenase that does not require a thiol cofactor for its activity. This enzyme has been purified from Pseudomonas putida [PMID 12445786], and homologs of this enzyme were found in the genomes of several organisms [PMID 7926692].
